PRTN3 (Homo sapiens): relations recorded in Comparative Toxicogenomics Database
This database curates links between chemicals and genes. Its gene-to-gene pairs are inferred by rule, often only because both genes are linked to the same chemical, so the cited papers may not show a direct effect.

PRTN3 has its expression controlled by PPARA [PMID 19710929].
PRTN3 is affected by Aflatoxin B2 alpha [PMID 30157460]; Arsenic Trioxide [PMID 26892147]; BKM120 [PMID 36139627]; FREE Fe [PMID 20368581]; Iron [PMID 20368581]; aflatoxin B1 [PMID 22100608]; all-trans-retinoic acid [PMID 17218384, 26892147, 33167477]; atrazine [PMID 18585445]; benzene-1,2,4-triol [PMID 24530881]; benzo[a]pyrene [PMID 22316170, 27901495]; cisplatin [PMID 27594783]; cocaine [PMID 18438818]; cyclophosphamide [PMID 17403535]; methotrexate [PMID 17400583]; minocycline [PMID 12900849]; paracetamol [PMID 22230336]; pazopanib [PMID 33271325]; pirinixic acid [PMID 19710929]; silicon dioxide [PMID 25895662]; sotorasib [PMID 36139627]; sulforaphane [PMID 26833863]; tamibarotene [PMID 17229644]; trametinib [PMID 36139627]; valproic acid [PMID 29154799].